Organism: Homo sapiens
Source: OmniPath curated lncRNA targets

Targets, direction not stated (2):
- WDR5 (WD repeat domain 5): LncRNADisease, lncrnadb; PMID 21423168, 21831473, 22190456
- HOXA1 (homeobox A1): LncRNADisease; PMID 21423168

lncRNA: HOTTIP (HOXA distal transcript antisense RNA)
